COL16A1 (Homo sapiens): relations recorded in Comparative Toxicogenomics Database
This database curates links between chemicals and genes. Its gene-to-gene pairs are inferred by rule, often only because both genes are linked to the same chemical, so the cited papers may not show a direct effect.

COL16A1 has its expression controlled by PPARA [PMID 19710929]; TGFB1 [PMID 30165855].
COL16A1 is affected by 17beta-estradiol [PMID 20226447, 30165855]; Aflatoxin B2 alpha [PMID 30157460]; Arsenic Trioxide [PMID 20458559]; CGP 52608 [PMID 28238834]; acrylamide [PMID 32763439]; aflatoxin B1 [PMID 27153756, 30157460]; aldehyde [PMID 25014914]; all-trans-retinoic acid [PMID 23724009, 23830798]; antimycin A [PMID 33512557]; benzo[a]pyrene [PMID 27901495, 30157460]; benzo[e]pyrene [PMID 30157460]; bisphenol A [PMID 25181051, 30903817, 31601247]; butanal [PMID 26079696]; calcitriol [PMID 16002434, 26485663]; carbamazepine [PMID 25979313]; copper(II) sulfate [PMID 16283523]; cyclosporin A [PMID 25562108]; entinostat [PMID 27188386]; fenpyroximate [PMID 33512557]; fulvestrant [PMID 31601247]; hydrogen peroxide [PMID 20044591]; methapyrilene [PMID 30157460]; nickel atom [PMID 24768652]; nickel sulfate [PMID 18651567]; pentanal [PMID 26079696].
COL16A1 is affected by pirinixic acid [PMID 19710929]; progesterone [PMID 18070364, 19690047, 20226447, 23012394]; propanal [PMID 26079696]; silicon dioxide [PMID 25895662]; silver molecular entity [PMID 29703973]; sodium arsenite [PMID 29301061, 32844245]; temozolomide [PMID 31758290]; valproic acid [PMID 29154799]; zoledronic acid [PMID 24714768].
COL16A1 is in a complex with RORA.